MNXR158359: Phosphatidate Phosphatase

Reaction: Phosphatidate-Ld-Pe-Pool + H2O = 1,2-Diacylglycerol-Ld-Pe-Pool + 2 H(+) + phosphate
Mass and charge balanced.

The same reaction in each source database:
- BiGG HMR_0598 (Phosphatidate Phosphatase): Phosphate + 1,2-Diacylglycerol-Ld-Pe-Pool = H2O H2O + Phosphatidate-Ld-Pe-Pool
